# Nicotinamide N-methyltransferase (Zgc:64002, zgc:64002, UniProt F1QUL7)

Organism: not recorded

## Reactions catalysed
S-Adenosylmethionine + Niacinamide + Hydrogen Ion => S-Adenosylhomocysteine + 1-Methylnicotinamide